Left side:
- octan-1-ol: CHEBI:16188; formula C8H18O, charge 0; SMILES CCCCCCCCO
- acetyl-CoA [acetyl-CoA(4−)]: CHEBI:57288; formula C23H34N7O17P3S, charge -4; SMILES CC(=O)SCCNC(=O)CCNC(=O)[C@H](O)C(C)(C)COP(=O)([O-])OP(=O)([O-])OC[C@H]1O[C@@H](n2cnc3c(N)ncnc32)[C@H](O)[C@@H]1OP(=O)([O-])[O-]
Right side:
- octyl acetate: CHEBI:87495; formula C10H20O2, charge 0; SMILES CCCCCCCCOC(C)=O
- CoA [coenzyme A(4−)]: CHEBI:57287; formula C21H32N7O16P3S, charge -4; SMILES CC(C)(COP(=O)([O-])OP(=O)([O-])OC[C@H]1O[C@@H](n2cnc3c(N)ncnc32)[C@H](O)[C@@H]1OP(=O)([O-])[O-])[C@@H](O)C(=O)NCCC(=O)NCCS
Reaction SMILES (left to right): CCCCCCCCO.CC(=O)SCCNC(=O)CCNC(=O)[C@H](O)C(C)(C)COP(=O)([O-])OP(=O)([O-])OC[C@H]1O[C@@H](N2C=NC3=C2N=CN=C3N)[C@H](O)[C@@H]1OP(=O)([O-])[O-]>>CCCCCCCCOC(C)=O.CC(C)(COP(=O)([O-])OP(=O)([O-])OC[C@H]1O[C@@H](N2C=NC3=C2N=CN=C3N)[C@H](O)[C@@H]1OP(=O)([O-])[O-])[C@@H](O)C(=O)NCCC(=O)NCCS
Status: approved, chemically balanced.

Enzymes curated in Swiss-Prot (1 proteins, 1 organisms):
- Petunia hybrida (Petunia): CFAT, Coniferyl alcohol acyltransferase (A1XWY7; physiological direction left-to-right; experimental; PMID:17241449)

Literature: PMID:17241449

These participants make up RHEA:64628: octan-1-ol + acetyl-CoA = octyl acetate + CoA
Gene Ontology function: GO:0004026 alcohol O-acetyltransferase activity
Specific form of: an aliphatic alcohol + acetyl-CoA = an acetyl ester + CoA (RHEA:17229)
